MNXR172403: 3-hydroxybutyryl-CoA epimerase

Reaction: D-3-Hydroxy-4-trans-decenoyl-CoA = trans-2,trans-4-Decadienoyl-CoA + H2O
Not balanced or not checked.
Compounds:
- D-3-Hydroxy-4-trans-decenoyl-CoA (MNXM1099882; sabiorkM:30419)
- trans-2,trans-4-Decadienoyl-CoA (MNXM169267; sabiorkM:28938)
- H2O (WATER; mnx:WATER), H2O, charge 0, SMILES [H]O[H]
EC numbers: 5.1.2.3 (3-hydroxybutyryl-CoA epimerase)

The same reaction in each source database:
- SABIO-RK 14557: D-3-Hydroxy-4-trans-decenoyl-CoA = H2O + trans-2,trans-4-Decadienoyl-CoA
